Organism: Homo sapiens
Source: CollecTRI2
Regulator class: candidate transcription cofactor
Content: signed links from curated resources and from text mining of abstracts (ExTRI2); counts in brackets are statements of an increase or a decrease

Activated targets (10):
- CD69 (CD69 molecule): ExTRI2; PMID 15804286
- EEF1A2 (eukaryotic translation elongation factor 1 alpha 2): ExTRI2 (2 up, 0 down); PMID 25425115
- IL1B (interleukin 1 beta): ExTRI2; PMID 31993058
- IL2RA (interleukin 2 receptor subunit alpha): ExTRI2; PMID 15804286
- IL6 (interleukin 6): ExTRI2; PMID 31993058
- MMP9 (matrix metallopeptidase 9): ExTRI2; PMID 31993058
- RELN (reelin): ExTRI2; PMID 9728912
- SLC12A5 (solute carrier family 12 member 5): ExTRI2; PMID 18789906
- SLC17A7 (solute carrier family 17 member 7): ExTRI2; PMID 35165172
- TNF (tumor necrosis factor): ExTRI2; PMID 31993058

Repressed targets (2):
- CCL5 (C-C motif chemokine ligand 5): ExTRI2; PMID 28407017
- VEGFA (vascular endothelial growth factor A): ExTRI2; PMID 17431116

Targets with no sign in the literature, given a positive sign by the database's default rules (1):
- CDKN1A (cyclin dependent kinase inhibitor 1A): ExTRI2; PMID 18005957

Regulator: PPHLN1 (periphilin 1)
